Organism: Homo sapiens
Category: Drug Action

## Summary
Tigecycline is an intravenous antibiotic drug used to treat infections caused by a variety of gram-positive and gram-negative microorganisms including Mycoplasma pneumoniae, Pasteurella pestis, Escherichia coli, Haemophilus influenzae (respiratory infections), and Diplococcus pneumoniae. Tigecycline first clinically-available drug in the class of glycylcyclines antibiotics. Glycylcyclines are derived from tetracycline which are analogues are specifically designed to overcome tetracycline resistance mediated by acquired efflux pumps and/or ribosomal protection. In bacterial protein synthesis, transcription and translation occur in the cytoplasm. Tigecycline targets protein translation. Translation occurs using the bacterial 70S ribosome composed of a 50S and a 30S subunit. The ribosome has 3 binding sites, A (acceptor site), P (peptidyl site) and E (exit site). The charged tRNA with an amino acid attached (amino-acyl tRNA) binds to the A site. The P site binds to the tRNA holding the growing polypeptide chain and the E site binds to the uncharged tRNA.

## Compounds and other labels in the diagram
Protein; Tigecycline

Pathway: Tigecycline Anti-bacterial Action Pathway (SMP0123262, PW124612)